microglia development enabled by csf1rb Drer
Organism: Danio rerio
Type: Gene Ontology causal activity model
Gene products: csf1ra, csf1rb

Activities:
1. activity of csf1ra [mutant phenotype: PMID 33298459]
   is causally upstream of or within microglia development [mutant phenotype: PMID 33298459]
2. activity of csf1rb [mutant phenotype: PMID 33298459]
   is causally upstream of or within microglia development [mutant phenotype: PMID 33298459]
3. activity of csf1rb [mutant phenotype: PMID 33298459]
   is causally upstream of or within macrophage differentiation [mutant phenotype: PMID 33298459]